Operon: smrB
Species: Escherichia coli K-12 MG1655
Database: RegulonDB 14.5
Location: 2448606-2449157, forward strand
Promoter sequences: the transcription start is the capital letter

Genes in order:
1. smrB (b2331): ribosome rescue factor SmrB

Transcription units:
- smrB; activated by YdcI. Weak evidence.
